Enzyme class EC 1.20.-.-: Oxidoreductases > Acting on phosphorus or arsenic in donors

Members:

- EC 1.20.1.-: With NAD(+) or NADP(+) as acceptor
- EC 1.20.2.-: With a cytochrome as acceptor
- EC 1.20.4.-: With disulfide as acceptor
- EC 1.20.9.-: With a copper protein as acceptor
- EC 1.20.98.-: With other, known acceptors
- EC 1.20.99.-: With other acceptors
